Pathway figure: Activated c-erbB3-AKT signaling network in node-negative NSCLC correlates with poor overall survival
Paper: A Pilot Characterization of Human Lung NSCLC by Protein Pathway Activation Mapping. Angela Zupa, et al. J Thorac Oncol. ;7(12):1755-1766. PMC5564308, F4

Caption: Activated c-erbB3-AKT signaling network in node-negative NSCLC correlates with poor overall survival. A focused analysis of five biochemically linked signaling proteins (ERBB3, PRAS40, FOXO1, GSK3, and AKT) found within the overarching protein activation signature shown in is shown using a signaling cartoon of AKT signaling network (reproduced courtesy of Cell Signaling Technology, Inc., www.cellsignal.com) along with the individual statistically significant KM plots (ERBB3: p = 0.0089; PRAS40: p < 0.0001; FOXO1: p = 0.0006; GSK3: p = 0.0125; and AKT: p = 0.089) of each phosphoprotein shown numbered in the map. For the KM plots, red shows low levels of activation of the cognate protein and blue shows high relative phosphorylation levels (median intensity value of each protein was used as the cutpoint for statistical analysis). ERBB3,; PRAS40,; FOXO1,; GSK3,; AKT,; NSCLC, non–small-cell lung cancer; KM, Kaplan–Meier.
